MYO7B
Organism: Homo sapiens
Identifier: Q6PIF6
Protein name: Unconventional myosin-VIIb

Regulation collected from pathway and interaction resources:
1. AR (Androgen receptor) regulates transcription of MYO7B [HTRIdb; PMID 20610535]

Intercellular roles and location: intracellular, intracellular intercellular related